Platelet Adhesion to exposed collagen

Organism: Homo sapiens
Source: Reactome R-HSA-75892

Initiation of platelet adhesion is the first step in the formation of the platelet plug. Circulating platelets are arrested and subsequently activated by exposed collagen and von Willebrand factor (VWF). It is not entirely clear which type of collagen is responsible for adhesion and activation; collagen types I and III are abundant in vascular epithelia but several other types including IV are present (Farndale RW 2006). Several collagen binding proteins are expressed on platelets, including integrin alpha2 beta1 (α2β1 or ITGA2:ITGB1), GPVI, and GPIV. ITGA2:ITGB1, known on leukocytes as VLA-2, is the major platelet collagen receptor (Kunicki TJ et al., 1988). ITGA2:ITGB1 (α2β1) requires Mg2+ to interact with collagen. The activation of ITGA2:ITGB1 (α2β1) is modulated by the activation of integrin alphaIIb beta3 (αIIbβ3 or ITGA2B:ITGB3), which functions as a platelet receptor for fibrinogen and VWF (van de Walle GR et al., 2007). The I domain of α2 (ITGA2) subunit binds a collagen motif with the sequence Gly-Phe-Hyp-Gly-Glu-Arg (Emsley J et al., 2000). Binding of collagen to ITGA2:ITGB1 (α2β1) generates intracellular signals that contribute to platelet activation. These interactions facilitate the engagement of the lower-affinity collagen receptor, GPVI (Tsuji M et al., 1997), the key receptor involved in collagen-induced platelet activation. The GPVI receptor is a complex of the GPVI protein with a dimer of Fc epsilon R1 gamma (FceRI gamma). The Src family kinases Fyn and Lyn constitutively associate with the GPVI:FceRIgamma complex in platelets and initiate platelet activation through phosphorylation of the immunoreceptor tyrosine-based activation motif (ITAM) in FceRI gamma, leading to binding and activation of the tyrosine kinase Syk. Downstream of Syk, a series of adapter molecules and effectors lead to platelet activation. VWF circulates in plasma as a multimeric molecule that senses hydrodynamic shear forces in the bloodstream (Reininger AJ 2008; Mojzisch A & Brehm MA 2021). Upon vascular injury, circulating VWF binds to subendothelial collagen, which becomes exposed to the flowing blood (Bergmeier W & Hynes RO 2012; Colace TV & Diamond SL 2013). Upon binding to collagen, VWF becomes anchored to the damaged surface. Shear forces then induce conformational changes to mechanosensitive VWF causing the bound VWF to stretch and unfold (Li F et al., 2004; Schneider SW et al., 2007; Fu H et al., 2017). VWF unfolding leads to exposure of the A1 domain to allow binding to glycoprotein Ib α (GPIbα, encoded by GP1BA), a subunit of the platelet surface GPIb:IX:V complex (Dumas JJ et al., 2004; Ju L et al., 2013). Shear-induced aggregation is achieved when VWF interacts both with exposed collagen and platelets to initiate platelet adhesion to vascular injury sites. The interaction between VWF and GPIb is regulated by shear force; an increase in the shear stress results in a corresponding increase in the affinity of VWF for GPIb.
Evidence (PubMed): 9295288, 28831047, 15298433, 23104847, 17470810, 18786007, 12356768, 10778855, 34572000, 15039442, 16985184, 2832397, 21937733, 24062306, 16464621

Part of: Hemostasis

Steps, following the curated links (steps without a link are placed after those that make their inputs):

Step 1. Interaction of GPVI and FceRI gamma
Reaction: FCERIG dimer + GP6 => GP VI : FceRI gamma dimer
Takes place in: plasma membrane
Glycoprotein VI (GPVI) was identified as a collagen receptor from studies of patients with a GPVI deficiency. GPVI-deficient platelets lack collagen-induced aggregation and the ability to form thrombi on a collagen surface under flow conditions. GPVI complexes with the Fc epsilon R1 receptor gamma chain, with a possible stoichiometry of two GPVI molecules and one FceRI gamma-chain dimer (Jung & Moroi 2008). GPVI binding to FcR gamma is necessary for high affinity GPVI binding to collagen.
Where:
  FCERIG dimer = complex of 2 FCER1G
  GP VI : FceRI gamma dimer = complex of FCERIG dimer, GP6
Evidence (PubMed): 19065783, 15381385, 9280292, 16102042
Followed by: step 2

Step 2. GPVI binds Fyn and Lyn
Reaction: Fyn [cytosol] + GP VI : FceRI gamma dimer [plasma membrane] + LYN [cytosol] => GPVI:FceRI gamma:FYN:LYN [plasma membrane]
Fyn and Lyn constitutively associate with GPVI-Fc epsilon R1 gamma in platelets. The proline-rich region of GPVI is required for this interaction.
Where:
  GPVI:FceRI gamma:FYN:LYN = complex of Fyn, GP VI : FceRI gamma dimer, LYN
Evidence (PubMed): 11943772
Followed by: step 3

Step 3. Binding of GPVI:Fc Epsilon R1 gamma receptor complex with collagen
Reaction: Collagen type I fibril [extracellular region] + GPVI:FceRI gamma:FYN:LYN [plasma membrane] => GPVI:FceRI gamma:FYN:LYN:Collagen type I [plasma membrane]
GPVI receptor has little affinity for soluble forms of collagen but binds collagen fibrils. Recent structural models indicate that each GPVI receptor complex could bind up to 3 collagen fibrils (Jung & Moroi 2008). The Src family kinases Fyn and Lyn constitutively associate with the GPVI-FceRIgamma complex in platelets and initiate platelet activation through phosphorylation of the immunoreceptor tyrosine-based activation motif (ITAM) in the FceRIgamma chain, leading to binding and activation of the tyrosine kinase Syk. Downstream of Syk, a series of adapter molecules and effectors lead to platelet activation.
Where:
  GPVI:FceRI gamma:FYN:LYN:Collagen type I = complex of Collagen type I fibril, GPVI:FceRI gamma:FYN:LYN
Evidence (PubMed): 9295288, 19065783
Leads on, in another pathway, to: Fyn/Lyn-mediated phosphorylation of FcR1 gamma (in GPVI-mediated activation cascade)

Step 4. VWF multimer binds to collagen type I
Reaction: Collagen type I fibril + von Willebrand factor multimer => Collagen type I fibril:VWF multimer
Takes place in: extracellular region
Von Willebrand factor (VWF) is an essential component in platelet-endothelium and platelet-platelet interactions. VWF circulates in plasma as a multimeric molecule that senses hydrodynamic shear forces in the bloodstream (Reininger AJ 2008; Mojzisch A & Brehm MA 2021). Upon vascular injury, circulating VWF binds to subendothelial collagen which becomes exposed to the flowing blood (Bergmeier W & Hynes RO 2012; Colace TV & Diamond SL 2013). Structural and biochemical analysis have revealed that collagen types I and III bind to the A3 domain of VWF (Lankhof H et al., 1996; Huizinga EG et al., 1997; Romijn RA et al., 2003; Nishida N et al., 2003; Brondijk THC et al., 2012). Collagen types IV and VI interact with the A1 domain of VWF (Hoylaerts MF et al., 1997; Mazzucato M et al., 1999; Flood VH et al., 2015). Impaired binding of VWF to collagen in patients with von Willebrand disease (VWD) type 2M (Flood VH et al., 2012; Favaloro EJ 2017; 2020) is caused by missense mutations within the collagen-binding domains of VWF (Morales LD et al., 2006; Posch S et al., 2018). It is worth noting that the A1 domain of VWF, which is essential for the interaction with collagen type IV and VI, can compensate for a defective collagen binding caused by mutations in the A3 domain (Bonnefoy A et al., 2006; Posch S et al., 2018). Upon binding to collagen, VWF becomes anchored to the damaged surface. Shear forces then induce conformational changes to mechanosensitive VWF causing the bound VWF to stretch and unfold (Li F et al., 2004; Schneider SW et al., 2007; Fu H et al., 2017). VWF unfolding leads to exposure of the A1 domain to allow binding to glycoprotein Ib α (GPIbα, encoded by GP1BA), a subunit of the platelet surface GPIb-IX-V complex (Dumas JJ et al., 2004; Ju L et al., 2013). Thus, VWF interacts both with exposed collagen and platelets to initiate platelet adhesion to vascular injury sites. Under normal physiological conditions, VWF circulates in a folded, inactive form, which does not interact with platelets due to autoinhibitory regulation (Aponte-Santamaria C et al., 2015; Butera D et al., 2018; Arce NA et al., 2021; Zhao YC et al., 2022).
This Reactome event shows interaction between VWF multimer and fibrillar collagen type I, which is one of the most abundant collagens in the human body (Shekhonin BV et al., 1987; Naomi R et al., 2021).
Where:
  von Willebrand factor multimer = complex of 50 VWF(764-2813)
  Collagen type I fibril:VWF multimer = complex of Collagen type I fibril, von Willebrand factor multimer
Evidence (PubMed): 8822592, 23104847, 3314885, 9331419, 17470810, 3872140, 16805860, 15039442, 29604837, 22507643, 25954888, 22440751, 12447349, 21937733, 35755187, 33883551, 28831047, 15298433, 34451183, 9164855, 18786007, 32590871, 34572000, 25662333, 12582178, 16420575, 9915842, 29507883, 27622788, 24062306
Followed by: step 6, step 5
Leads on, in another pathway, to: GP1BA variant binds to VWF multimer:collagen (in Enhanced binding of GP1BA variant to VWF multimer:collagen); ADAMTS13 cleaves VWF multimer bound to FVIII (in Regulation of clotting cascade)

Step 5. ADAMTS13 cleaves VWF multimer
Reaction: Collagen type I fibril:VWF multimer => Collagen type I fibril:cleaved VWF multimer
Takes place in: extracellular region
Catalyst: glc-fuc-ADAMTS13, metalloendopeptidase activity (EC 3.4.24.-)
Von Willebrand factor (VWF) is synthesized by endothelial cells and megakaryocytes, and released as a multimeric glycoprotein into the peripheral blood stream. Ultra large VWF multimers are formed in the Golgi apparatus. In circulation, VWF senses a vessel injury and induces platelet adhesion to vascular injury sites (Reininger AJ 2008; Mojzisch A & Brehm MA 2021). VWF also functions as a carrier protein for factor VIII (FVIII), stabilizing FVIII, which otherwise has a very short half-life in the bloodstream (Kaufman RJ et al., 1997). VWF activity is dependent on its extent of multimerization, as larger VWF structures are more thrombogenic and display higher platelet tethering capacity at sites of a vascular injury. Under normal physiological conditions, ultra large VWF multimers are cleaved into smaller units by a disintegrin and metalloproteinase with thrombospondin type 1 repeats 13 (ADAMTS13) in a shear-dependent manner (Shim K et al., 2008; Zhang X et al., 2009). ADAMTS13 downregulates VWF procoagulant activity by cleaving the peptide bond between Tyr1605 and Met1606 within the A2 domain of VWF (Furlan M et al., 1996; Tsai HM 1996; Crawley JTB et al., 2011). ADAMTS13 is primarily expressed by hepatic stellate cells in the liver and is secreted into the bloodstream as an active enzyme (Zhou W et al., 2005) which circulates in its inactive (closed) conformation (South K et al., 2014; Petri A et al., 2019; Geist N et al., 2022). The closed conformation of ADAMTS13 is maintained by the interaction between the C-terminal CUB1-2 domains and the spacer domain of ADAMTS13 (South K et al., 2014; Kim HJ et al., 2021; reviewed in Ercig B et al., 2021). Structural and biochemical studies have revealed that ADAMTS13 becomes proteolytically active upon binding to its substrate, VWF (Crawley JTB et al., 2011; South K et al., 2014; Petri A et al., 2019; Geist N et al., 2022). The cleavage of VWF by ADAMTS13 is thought to occur on the surface of endothelial cells during secretion of VWF or at sites of vascular damage where VWF binds to exposed collagen and forms VWF-platelet strings (Dong JF et al., 2003; Shim K et al., 2008; Turner N et al., 2008). Cleavage of VWF multimer has also been detected in circulating blood (Majerus EM et al., 2005). Deficiency or dysfunction of ADAMTS13 has been linked to various bleeding disorders such as thrombotic thrombocytopenic purpura (TTP) (Zheng XL 2015; Sukumar S et al. 2021).
ADAMTS13 binding to VWF is controlled by the conformational changes in the mechanosensitive VWF multimer, which undergoes shear stress-induced transition from a folded, inactive conformation to an unfolded, elongated VWF multimers. In the inactive state, VWF is stabilized by autoinhibitory interdomain interactions that mask binding sites for platelets and ADAMTS13 within the A1 and A2 domain of VWF, respectively (Aponte-Santamaría C et al., 2015; Arce NA et al., 2021; Bonazza K et al., 2022; Zhao YC et al., 2022). In addition, the stability of the VWF A2 domain is maintained by the Ca2+ ion-binding site (CBS) and the vicinal disulfide bond formed by Cys1669-Cys1670 within the A2 domain (Xu AJ & Springer TA 2012; Lynch CJ et al., 2014). These structural features prevent ADAMTST13-mediated cleavage of VWF (Xu AJ & Springer TA 2012; Lynch CJ et al., 2014; Aponte-Santamaría C et al., 2015; Arce NA et al., 2021; Bonazza K et al., 2022; Zhao YC et al., 2022). Shear-induced destabilization of the A2 domain of VWF results in exposing Tyr1605-Met1606 to ADAMTS13 (Zhang X et al., 2009; Baldauf C et al., 2009; Crawley JTB et al., 2011; Petri A et al., 2019). The ADAMTS13:VWF interaction involves multiple contact sites (Gao W et al., 2008; de Groot R et al., 2015; South K et al., 2017; Kretz CA et al., 2018; Petri A et al., 2019; Geist N et al., 2022; reviewed by Crawley JTB et al., 2011; DeYoung V et al., 2022). Surface plasmon resonance and equilibrium binding assays showed binding between CUB1-2 domains of ADAMTS13 and the D4-CK domain of VWR suggesting a release of the spacer domain (South K et al., 2017). Kinetic analyses of substrate proteolysis revealed that the unfolded A2 domain of VWF is recognized by exosites within the cysteine-rich and spacer domains of ADAMTS13, which conjugate VWF and ADAMTS13 in close proximity to each other (Petri A et al., 2019). Then, interaction of the disintegrin-like domain of ADAMTS13 with VWF allosterically activates the adjacent metalloprotease domain of ADAMTS13 (Petri A et al., 2019). Structural insights further confirm the allosteric activation of ADAMTS13 induced by the multi-step VWF binding (Petri A et al., 2019; Geist N et al., 2022).
This Reactome event shows ADAMTS13-mediated cleavage of VWF between Tyr1605-Met1606.
Where:
  Collagen type I fibril:cleaved VWF multimer = complex of Collagen type I fibril, cleaved VWF multimer
  cleaved VWF multimer = any of VWF multimer:VWF(764-1605), VWF multimer:VWF(1606-2813)
  VWF multimer:VWF(764-1605) = complex of VWF(764-1605), 24 VWF(764-2813)
  VWF multimer:VWF(1606-2813) = complex of VWF (1606-2813), 24 VWF(764-2813)
  glc-fuc-ADAMTS13: with O-fucosyl-L-serine
Evidence (PubMed): 31439947, 36271641, 33863735, 8639781, 15806136, 29434246, 21715306, 8639782, 18492952, 36074019, 9607108, 33540569, 19817991, 25954888, 22357761, 25587650, 35755187, 19498171, 18983500, 33883551, 15824096, 17901248, 18786007, 34572000, 25512499, 28209710, 12775718, 24558203, 35532124

Step 6. GPIb:IX:V binds to VWF multimer:collagen
Reaction: Collagen type I fibril:VWF multimer [extracellular region] + GP1BA:GP1BB:GP9:GP5 [plasma membrane] => GP1BA:GP1BB:GP9:GP5:VWF:collagen type I [plasma membrane]
Negative regulators: Collagen type I fibril:cleaved VWF multimer [extracellular region] (active unit: cleaved VWF multimer) | Caplacizumab:VWF:collagen type I [extracellular region] (active unit: ALX-0081 (9123))
The initial tethering of platelets at sites of vascular injury is mediated by the platelet receptor complex of glycoproteins Ibα, IX and V (GPIbα:IX:V, frequently referred to as the GPIb receptor). GPIbα, encoded by the GP1BA gene, binds to von Willebrand factor (VWF), which is complexed with collagen exposed in vascular epithelium following injury (Mody NA &King MR 2008). Shear-induced interaction between VWF and collagen leads to exposure of the A1 domain of VWF to allow binding to GPIbα (Dumas JJ et al., 2004; Ju L et al., 2013). Thus, the damaged vessel wall and platelets interactions are facilitated by VWF multimer, which under normal physiological flow conditions circulates in a folded, inactive form, which does not interact with platelets due to autoinhibitory regulation (Aponte-Santamaria C et al., 2015; Butera D et al., 2018; Arce NA et al., 2021; Zhao YC et al., 2022). However, under conditions of high shear stress, when a blood vessel is partially blocked, VWF can bind to GP1bα:V:IX in the absence of collagen causing thrombotic diseases like heart attack and stroke (reviewed by Mehta R et al., 2019; Kozlov S et al., 2022).
This Reactome event describes GPIbα:IX:V interaction with VWF:collagen that potentiates the binding of platelet-associated integrin αIIbβ3 to VWF and fibrinogen, triggering stable platelet adhesion to damaged vessels and platelet activation, which results in platelet aggregation (Dumas JJ et al., 2004; Ju L et al., 2013).
ADAMTS13 downregulates VWF procoagulant activity by cleaving the peptide bond between Tyr1605 and Met1606 within the A2 domain of VWF (Crawley JTB et al., 2011).
Caplacizumab (CABLIVI®, also known as ALX-0081), is a bivalent humanized antibody fragment consisting of a single variable domain that binds the A1 domain of VWF with high affinity (Lee HT et al., 2021). Caplacizumab inhibits binding between VWF and GPIbα.
Where:
  GP1BA:GP1BB:GP9:GP5 = complex of GP1BA:GP1BB:GP9, GP5
  GP1BA:GP1BB:GP9 = complex of GP9, 2 GP1BB, GP1BA
  GP1BA:GP1BB:GP9:GP5:VWF:collagen type I = complex of Collagen type I fibril:VWF multimer, GP1BA:GP1BB:GP9:GP5
  Caplacizumab:VWF:collagen type I = complex of ALX-0081 (9123), Collagen type I fibril:VWF multimer
Evidence (PubMed): 15039442, 33883551, 1939645, 31004311, 25954888, 36531725, 29507883, 24062306, 18515386, 35755187, 34144500, 21715306

Step 7. Caplacizumab binds VWF
Reaction: ALX-0081 (9123) + Collagen type I fibril:VWF multimer => Caplacizumab:VWF:collagen type I
Takes place in: extracellular region
Caplacizumab (CABLIVI®, also known as ALX-0081) is a bivalent humanized antibody fragment consisting of a single variable domain (also called nanobody) that targets von Willebrand factor (VWF) (Ulrichts H et al., 2011; van Loon JE et al., 2011). Caplacizumab binds the A1 domain of VWF with high affinity (Ulrichts H et al., 2011; Lee HT et al., 2021). This interaction inhibits binding between VWF and the platelet glycoprotein Ib (GPIb) receptor complex preventing VWF-mediated tethering of platelets to the damaged vessel wall. Structural insights into the mechanism of action suggest that caplacizumab acts by stabilizing an inactive conformation of VWF, which does not interact with platelets, rather than competing with GPIb (Lee HT et al., 2021). Caplacizumab is the Food and Drug Administration (FDA) approved drug to treat thrombotic thrombocytopenic purpura (TTP), a clinical condition associated with immune-mediated deficiency of VWF–cleaving protease ADAMTS13 (Lämmle B 2016; Scully M et al., 2019; Hollifield AL et al., 2020; Peyvandi F et al., 2021).
Evidence (PubMed): 32588878, 27041061, 21576702, 21655675, 30625070, 34144500, 33881463

Step 8. Collagen type I binds integrin alpha1beta1, alpha2beta1, alpha10beta1
Reaction: Integrin alpha1beta1, alpha2beta1, alpha10beta1 [plasma membrane] + Mg2+ [extracellular region] + Collagen type I fibril [extracellular region] => Integrins alpha1beta1, alpha2beta1:Collagen type I fibril:Mg2+ [plasma membrane]
Integrin alpha1beta1 binds to collagen type IV and VI with higher affinity than to types I-III, whereas alpha2beta1 has a higher affinity for collagen types I-III than for type IV. Integrin alpha10beta1 binds collagen types I, IV, and VI with similar affinities (Tulla et al. 2001). Integrin alpha11beta1 binds preferentially to the fibril-forming collagen types I and II, binding to type III is weaker and collagens IV and VI are poor ligands (Zhang et al. 2003).
Binding to collagen type I occurs at sites corresponding to the six-residue sequence G(F/L)OGER (Knight et al. 1998, 2000, Xu et al. 2000).
Integrin alpha2beta1 is the major platelet collagen receptor (Kunicki et al. 1988). It requires Mg2+ to interact with collagen and may require initiation mediated by the activation of Integrin alphaIIbBeta3 (van de Walle 2007).
Where:
  Integrin alpha1beta1, alpha2beta1, alpha10beta1 = any of ITGA2:ITGB1, ITGA1:ITGB1, Integrin alpha10beta1
  ITGA2:ITGB1 = complex of ITGB1, ITGA2
  ITGA1:ITGB1 = complex of ITGA1, ITGB1
  Integrin alpha10beta1 = complex of ITGB1, ITGA10
  Integrins alpha1beta1, alpha2beta1:Collagen type I fibril:Mg2+ = complex of Mg2+, Integrin alpha1beta1, alpha2beta1, alpha10beta1, Collagen type I fibril
Evidence (PubMed): 12496264, 10986291, 11572855, 16985184, 2832397, 10617582

Members (15): 9123, ADAMTS13, FCER1G, FYN, GP1BA, GP1BB, GP5, GP6, GP9, ITGA1, ITGA10, ITGA2, ITGB1, LYN, VWF